Organism: Bacillus thuringiensis subsp. konkukian (strain 97-27)

Member: Glycogen synthase, gene glgA (BT9727_4596), UniProt Q6HC18, EC 2.4.1.21
  [(1->4)-alpha-D-glucosyl](n) + ADP-alpha-D-glucose = [(1->4)-alpha-D-glucosyl](n+1) + ADP + H(+) [RHEA:18189]
  Evidence for the pathway: by sequence model
Member: 1,4-alpha-glucan branching enzyme GlgB, gene glgB (BT9727_4599), UniProt Q6HC15, EC 2.4.1.18
  Transfers a segment of a (1->4)-alpha-D-glucan chain to a primary hydroxy group in a similar glucan chain.
  Function: Catalyzes the formation of the alpha-1,6-glucosidic linkages in glycogen by scission of a 1,4-alpha-linked oligosaccharide from growing alpha-1,4-glucan chains and the subsequent attachment of the oligosaccharide to the alpha-1,6 position.
  Evidence for the pathway: by sequence model
Member: Glucose-1-phosphate adenylyltransferase, gene glgC (BT9727_4598), UniProt Q6HC16, EC 2.7.7.27
  alpha-D-glucose 1-phosphate + ATP + H(+) = ADP-alpha-D-glucose + diphosphate [RHEA:12120]
  Evidence for the pathway: by sequence model

Pathway: glycogen biosynthesis (glycan biosynthesis) in Bacillus thuringiensis subsp. konkukian (strain 97-27).
